MNXR203235: reaction in the MetaNetX namespace

Reaction: a medium-chain fatty aldehyde + NADP(+) + H2O = a medium-chain fatty acid + NADPH
Not balanced or not checked.
Compounds:
- a medium-chain fatty aldehyde (MNXM1089529; chebi:142621), CHO*, charge 0, SMILES [*]C=O
- NADP(+) (MNXM5; chebi:58349), C21H25N7O17P3, charge -3, SMILES NC(=O)C1=CC=C[N+]([C@@H]2O[C@H](COP(=O)([O-])OP(=O)([O-])OC[C@H]3O[C@@H](N4C=NC5=C4N=CN=C5N)[C@H](OP(=O)([O-])[O-])[C@@H]3O)[C@@H](O)[C@H]2O)=C1
- H2O (WATER; mnx:WATER), H2O, charge 0, SMILES [H]O[H]
- a medium-chain fatty acid (MNXM61283; chebi:59558), CO2*, charge -1, SMILES [*]C(=O)[O-]
- NADPH (MNXM738702; chebi:57783), C21H26N7O17P3, charge -4, SMILES NC(=O)C1=CN([C@@H]2O[C@H](COP(=O)([O-])OP(=O)([O-])OC[C@H]3O[C@@H](N4C=NC5=C4N=CN=C5N)[C@H](OP(=O)([O-])[O-])[C@@H]3O)[C@@H](O)[C@H]2O)C=CC1

The same reaction in each source database:
- Rhea 80815: a medium-chain fatty aldehyde + NADP(+) + H2O = a medium-chain fatty acid + NADPH + 2 H(+)
